Tetrahydrofolylpolyglutamate biosynthesis in Dictyostelium discoideum (Social amoeba)

Class: Cofactor biosynthesis

Member: Putative folylpolyglutamate synthase, gene folC, UniProt Q54CY5, EC 6.3.2.17
  (6S)-5,6,7,8-tetrahydrofolyl-(gamma-L-Glu)(n) + L-glutamate + ATP = (6S)-5,6,7,8-tetrahydrofolyl-(gamma-L-Glu)(n+1) + ADP + phosphate + H(+) [RHEA:10580]
  Function: Conversion of folates to polyglutamate derivatives.
